Nucleotide interconversion in Geobacter sulfurreducens PCA
Subsystem of Published model iJS747, a genome-scale metabolic model of Geobacter sulfurreducens PCA. It holds 2 reactions and 1 gene.
The model file names no subsystems; reactions are grouped by the subsystem or pathway that their identifiers have in BiGG, VMH, KEGG or MetaCyc, so a group may be only a fragment of its pathway.

1. uridylate kinase (UMP)
   atp + ump → adp + udp  (cytoplasm)
   Genes: GSU1919

2. uridylate kinase (dUMP)
   atp + dump → adp + dudp  (cytoplasm)
   Genes: GSU1919